# GNF4877
Type: synthetic organic

Targets:
dual specificity tyrosine phosphorylation regulated kinase 1A [DYRK1A] (inhibitor, inhibition; pIC50 8.2; human; PMID 26496802)
glycogen synthase kinase 3 beta [GSK3B] (inhibitor, inhibition; pIC50 7.8; human; PMID 26496802)